# PyrR regulon

Organism: Mycobacterium abscessus ATCC 19977
Source: RegPrecise 3
Regulator type: RNA regulatory element
Size: 7 genes in 1 operons
Method: comparative genomics reconstruction; positions are relative to the first gene's start codon

Regulated operons:
Operon pyrR-pyrB-pyrC-MAB_2829c-carA-carB-pyrF
  Element: GACATCCTTTAACGA... at -113 (score 30)
  pyrR (MAB_2832c): Uracil phosphoribosyltransferase (EC 2.4.2.9) / Pyrimidine operon regulatory protein PyrR
  pyrB (MAB_2831c): Aspartate carbamoyltransferase (EC 2.1.3.2)
  pyrC (MAB_2830c): Dihydroorotase (EC 3.5.2.3)
  MAB_2829c: Integral membrane protein
  carA (MAB_2828c): Carbamoyl-phosphate synthase small chain (EC 6.3.5.5)
  carB (MAB_2827c): Carbamoyl-phosphate synthase large chain (EC 6.3.5.5)
  pyrF (MAB_2826c): Orotidine 5'-phosphate decarboxylase (EC 4.1.1.23)

Biological process: Pyrimidine metabolism
Effector: PyrR
Regulator family: RF00515
Regulog: PyrR - Mycobacteriaceae
